A KEGG ortholog group

Reactions catalysed:
- dTDP-4-oxo-6-deoxy-D-glucose <=> dTDP-4-oxo-6-deoxy-D-allose (R06437)

Pathways:
- Polyketide sugar unit biosynthesis (map00523)
- Metabolic pathways (map01100)
- Biosynthesis of secondary metabolites (map01110)
- Biosynthesis of nucleotide sugars (map01250)

Modules:
- dTDP-beta-L-noviose biosynthesis (M00795)

Functional classification:
- Enzymes > 5. Isomerases > 5.1  Racemases and epimerases > 5.1.3  Acting on carbohydrates and derivatives > 5.1.3.27  this ortholog

The ortholog described above: dTDP-4-dehydro-6-deoxy-D-glucose 3-epimerase
KEGG ortholog K19855
Symbol: novW
EC: 5.1.3.27

References:
- Steffensky M et al. Identification of the novobiocin biosynthetic gene cluster of Streptomyces spheroides NCIB 11891. Antimicrob Agents Chemother 44:1214-22 (2000) doi:10.1128/AAC.44.5.1214-1222.2000
- Tello M et al. Characterisation of Streptomyces spheroides NovW and revision of its functional assignment to a dTDP-6-deoxy-D-xylo-4-hexulose 3-epimerase. Chem Commun (Camb) 1079-81 (2006) doi:10.1039/b515763c
